(2Z)-2-hydroxypenta-2,4-dienoate (cpd32214) in ModelSEED biochemistry

formula C5H5O3, charge -1, mass 113.093; SMILES C=C/C=C(\O)C(=O)[O-]; InChIKey VHTQQDXPNUTMNB-ARJAWSKDSA-M

MetaCyc CPD-14447

Formed in:
- H2O + 2-Hydroxymuconic semialdehyde => Formate + H+ + (2Z)-2-hydroxypenta-2,4-dienoate (rxn41021, EC 3.7.1.9)
- H2O + 2-hydroxy-6-oxo-6-(2,3-dihydroxyphenyl)-hexa-2,4-dienoate => H+ + 2,3-Dihydroxybenzoate + (2Z)-2-hydroxypenta-2,4-dienoate (rxn41458, EC 3.7.1.8)
- H2O + 2,6-Dioxo-6-phenylhexa-3-enoate => H+ + Benzoate + (2Z)-2-hydroxypenta-2,4-dienoate (rxn41777)
- H2O + 2-Hydroxy-6-ketononatrienedioate => H+ + Fumarate + (2Z)-2-hydroxypenta-2,4-dienoate (rxn42019, EC 3.7.1.14)
- 2-keto-4-pentenoate <=> (2Z)-2-hydroxypenta-2,4-dienoate (rxn42984)
- H2O + 2-Hydroxy-6-oxo-6-(2-hydroxyphenyl)-hexa-2,4-dienoate => H+ + SALC + (2Z)-2-hydroxypenta-2,4-dienoate (rxn43673)
- H2O + 2-Hydroxy-6-oxonona-2,4-diene-1,9-dioate => Succinate + H+ + (2Z)-2-hydroxypenta-2,4-dienoate (rxn44734)
- H2O + 2-Hydroxy-6-oxo-7-methylocta-2,4-dienoate => H+ + Isobutyrate + (2Z)-2-hydroxypenta-2,4-dienoate (rxn44939)
- H2O + 2-hydroxy-5-methyl-6-oxohexa-2,4-dienoate => Acetate + H+ + (2Z)-2-hydroxypenta-2,4-dienoate (rxn45338)
- H2O + (2Z,4Z)-2-hydroxy-6-oxonona-2,4-dienoic acid => H+ + Butyrate + (2Z)-2-hydroxypenta-2,4-dienoate (rxn45696)
- 4-Hydroxy-2-oxovalerate <=> H2O + (2Z)-2-hydroxypenta-2,4-dienoate (rxn46208)
- H+ + (3E)-2-oxohex-3-enedioate => CO2 + (2Z)-2-hydroxypenta-2,4-dienoate (rxn48231)
- H2O + 2-hydroxy-6-oxo-6-(2,4-dihydroxyphenyl)-hexa-2,4-dienoate => H+ + (2Z)-2-hydroxypenta-2,4-dienoate + 2,4-dihydroxybenzoate (rxn57181)
- H2O + (2Z,4E)-2,8-dihydroxy-8-methyl-6-oxonona-2,4-dienoate => H+ + 3-hydroxy-3-methylbutanoate + (2Z)-2-hydroxypenta-2,4-dienoate (rxn58365)
- H2O + 2-hydroxy-6-oxohepta-2,4-dienoate => Acetate + H+ + (2Z)-2-hydroxypenta-2,4-dienoate (rxn58523)
Consumed in:
- (2Z)-2-hydroxypenta-2,4-dienoate <=> (3E)-2-oxopent-3-enoate (rxn43894, EC 5.3.2.6)